ASGR1 (Homo sapiens): relations recorded in Comparative Toxicogenomics Database
Gene-to-gene relations here were derived automatically, often by joining two papers through a shared chemical. They need not mean that one gene acts on the other.

ASGR1 has its expression controlled by PPARA [PMID 19710929].
ASGR1 is affected by 4,4'-sulfonyldiphenol [PMID 31601247]; 5-aza-2'-deoxycytidine [PMID 23300844]; CGP 52608 [PMID 28238834]; Copper [PMID 24690739]; GW 4064 [PMID 31437187]; O-methyleugenol [PMID 32234424]; Tungsten carbide [PMID 18078969]; acrylamide [PMID 32763439]; aflatoxin B1 [PMID 19770486, 20106945, 27153756]; aristolochic acid A [PMID 33212167]; belinostat [PMID 27188386]; benzo[a]pyrene [PMID 21839799, 27901495, 32234424]; butanal [PMID 26079696]; cadmium atom [PMID 24376830]; cisplatin [PMID 23300844, 27392435]; cobalt atom [PMID 18078969]; copper(II) sulfate [PMID 19549813]; cyclosporin A [PMID 19770486, 20106945, 25562108, 27989131]; deguelin [PMID 33512557]; disulfiram [PMID 24690739]; nickel sulfate [PMID 16780908]; paracetamol [PMID 22230336, 29067470]; perfluorooctanoic acid [PMID 26879310]; pirinixic acid [PMID 19710929]; propanal [PMID 26079696].
ASGR1 is affected by quercetin [PMID 21632981]; rotenone [PMID 33512557]; silicon dioxide [PMID 25895662]; sodium arsenite [PMID 29301061]; temozolomide [PMID 31758290]; thapsigargin [PMID 29453283]; trichostatin A [PMID 27188386]; tunicamycin [PMID 22378314, 29453283]; valproic acid [PMID 23179753, 29154799, 29501571]; vorinostat [PMID 27188386].
ASGR1 is in a complex with RORA.